Reaction: phosphocholine (MNXM229) [side 1] = phosphocholine (MNXM229) [side 2]
Mass and charge balanced. Transport between compartments.
Compounds:
- phosphocholine (MNXM229; chebi:295975), C5H13NO4P, charge -1, SMILES C[N+](C)(C)CCOP(=O)([O-])[O-]

The same reaction in each source database:
- BiGG: Choline phosphate C5H13NO4P [Golgi] = Choline phosphate C5H13NO4P [cytosol]
- BiGG: Choline phosphate C5H13NO4P [lysosome] = Choline phosphate C5H13NO4P [cytosol]
- BiGG: Choline phosphate C5H13NO4P [nucleus] = Choline phosphate C5H13NO4P [cytosol]
- BiGG: Choline phosphate C5H13NO4P [cytosol] = Choline phosphate C5H13NO4P [extracellular]
- BiGG: Choline phosphate C5H13NO4P [model boundary] = Choline phosphate C5H13NO4P [extracellular]
- BiGG: Choline phosphate C5H13NO4P [cytosol] = Choline phosphate C5H13NO4P [mitochondrion]
- BiGG: Choline phosphate C5H13NO4P [model boundary] = Choline phosphate C5H13NO4P [cytosol]
- ModelSEED: Phosphocholine [inside] = Phosphocholine [outside]
- VMH: choline phosphate(1-) [cytosol] => choline phosphate(1-) [Golgi]
- VMH: choline phosphate(1-) [cytosol] => choline phosphate(1-) [lysosome]
- VMH: choline phosphate(1-) [cytosol] => choline phosphate(1-) [nucleus]
- VMH: choline phosphate(1-) [extracellular] => choline phosphate(1-) [cytosol]

Names: Choline phosphate intracellular transport; Choline Phosphate Intracellular Transport; Transport of Choline Phosphate; Exchange of Choline Phosphate; Phosphocholine transport to mito from cytoplasm; EX cholp e; TR_met1051_c_r

Source identifiers: BiGG CHOLPtg, BiGG CHOLPtl, BiGG CHOLPtn, BiGG CHOLPtr, BiGG EX_cholp_e, BiGG PCHOLt_m, BiGG SK_cholp_c, ModelSEED rxn32846, VMH CHOLPtg, VMH CHOLPtl, VMH CHOLPtn, VMH CHOLPtr
MetaNetX MNXR96703
